Regulon: Cobalamin regulon
Species: Shewanella baltica OS155
Database: RegPrecise 3
Biological process: Cobalamin biosynthesis
Effector: Adenosylcobalamin
Regulator family: RF00174
Regulog: Cobalamin - Shewanellaceae
Regulator type: RNA regulatory element
Size: 8 genes in 2 operons
Method: comparative genomics reconstruction; positions are relative to the first gene's start codon

Regulated operons:
Operon btuD-btuC-cobT-cobS-cobU-cbiP-btuR
  Element: TGCCGAGGCACACTG... at -266 (score 53.5)
  btuD (Sbal_3366): Vitamin B12 ABC transporter, ATPase component BtuD
  btuC (Sbal_3365): Vitamin B12 ABC transporter, permease component BtuC
  cobT (Sbal_3364): Nicotinate-nucleotide--dimethylbenzimidazole phosphoribosyltransferase (EC 2.4.2.21)
  cobS (Sbal_3363): Cobalamin synthase
  cobU (Sbal_3362): Adenosylcobinamide-phosphate guanylyltransferase (EC 2.7.7.62)
  cbiP (Sbal_3361): Cobyric acid synthase
  btuR (Sbal_3360): Cob(I)alamin adenosyltransferase (EC 2.5.1.17)
Operon btuB
  Element: TTTAGTCAACCTTCT... at -342 (score 73.6)
  btuB (Sbal_0663): Outer membrane vitamin B12 receptor BtuB
